KHDRBS2: innate immunity interactions
Curated in InnateDB. Organism: Homo sapiens.

- RBMX interacts with KHDRBS2 (physical association). pull down, epithelial cell, embryonic kidney cell line, PMID 16189514; affinity chromatography technology, PMID 17643375; affinity chromatography technology, PMID 16189514